Pathway: protein pupylation
Organism: Mycobacterium leprae (strain Br4923)

Class: Protein modification

Member: Pup--protein ligase, gene pafA (MLBr01328), UniProt B8ZRF5, EC 6.3.1.19
  ATP + [prokaryotic ubiquitin-like protein]-L-glutamate + [protein]-L-lysine = ADP + phosphate + N(6)-([prokaryotic ubiquitin-like protein]-gamma-L-glutamyl)-[protein]-L-lysine.
  Function: Catalyzes the covalent attachment of the prokaryotic ubiquitin-like protein modifier Pup to the proteasomal substrate proteins, thereby targeting them for proteasomal degradation. This tagging system is termed pupylation. The ligation reaction involves the side-chain carboxylate of the C-terminal glutamate of Pup and the side-chain amino group of a substrate lysine.
  Evidence for the pathway: by sequence model
